MNXR200098: reaction in the MetaNetX namespace

Reaction: 18-HEPE + O2 = resolvin E1
Mass and charge balanced.

The same reaction in each source database:
- MetaCyc RXN-23517: 18-HEPE + dioxygen => resolvin E1
